Pathway figure: GABAA receptor subunit regulation after status epilepticus (SE)
Paper: Molecular pathways controlling inhibitory receptor expression. Heidi L. Grabenstatter, et al. Epilepsia. ;53(0 9):71-78. PMC3776022, Figure 1
Candidate Homo sapiens genes, from OCR of the figure and alias matching: BDNF, JAK2, STAT3, EGR3

Caption: GABAA receptor subunit regulation after status epilepticus (SE). Both in vivo and in vitro evidence suggest that increased levels of BDNF release following SE results in activation of at least two different signaling pathways, JAK/STAT and PKC/MAPK, that differentially regulate expression of GABAAR subunits. Specifically, JAK/STAT pathway activation leads to increases in ICER and enhanced binding of ICER and phosphorylated CREB to the α1 promoter region, down-regulating α1 subunit expression (Left). PKC/MAPK pathway activation results in increased binding of Egr3 to the promoter region of the α4 subunit and subsequent increases in expression of this subunit (Right). Resulting changes in receptor subunit composition within dentate granule neurons from predominantly α1βγ2 to α4βγ2 may alter inhibitory function and contribute to epileptogenesis.
